8-methylquinoline
Danio rerio, Comparative Toxicogenomics Database, MeSH C057609

8-methylquinoline results in increased expression of protein:
- cyp1a (PMID 29094189)
